Pathway: protein pupylation
Organism: Mycobacterium sp. (strain JLS)

Class: Protein modification

Member: Pup--protein ligase, gene pafA (Mjls_2504), UniProt A3PZG1, EC 6.3.1.19
  ATP + [prokaryotic ubiquitin-like protein]-L-glutamate + [protein]-L-lysine = ADP + phosphate + N(6)-([prokaryotic ubiquitin-like protein]-gamma-L-glutamyl)-[protein]-L-lysine.
  Evidence for the pathway: by sequence model
